Pathway figure: Hippo pathway and crosstalk with other signaling pathways in CRC
Paper: Hippo Signaling Pathway in Colorectal Cancer: Modulation by Various Signals and Therapeutic Potential. Somayeh Mohammadpour, et al. Anal Cell Pathol (Amst). 2024;2024(NA). PMC11489006, F3
Possible Homo sapiens genes, matched automatically to the figure's text: CTNNB1, GIP, TCF4

Caption: Schematic model of the Hippo pathway and crosstalk with other signaling pathways in CRC. The core Hippo pathway involves a kinase cascade leading to YAP/TAZ regulation. Hippo pathway interacts bidirectionally with Wnt, TGF-β, PI3K/AKT, Notch, and other oncogenic signaling pathways. These interactions influence CRC cell proliferation, survival, stemness, and metastasis. Targeting these intersections may provide therapeutic approaches
